Mitochondrial complex I inhibition leading to parkinsonian motor deficits
Organism: Homo sapiens. WikiPathways WP4945.
Classified as: Parkinson's disease; altered energy metabolic pathway

This pathway is a meta-pathway that represents an updated version of the Adverse Outcome Pathway (AOP) of Inhibition of the mitochondrial complex I of nigro-striatal neurons leads to parkinsonian motor deficits AOP-Wiki:3. All Key Events are present as Key Event nodes, with their corresponding molecular pathways as pathway nodes.

How the pathway is wired (the order is not curated; it follows the arrows of the diagram):
1. MMP+ leads to KE888: Binding of inhibitor, NADH-ubiquinone oxidoreductase (complex I)
2. KE888: Binding of inhibitor, NADH-ubiquinone oxidoreductase (complex I) -- [Assembly of mitochondrial complex I]
3. KE888: Binding of inhibitor, NADH-ubiquinone oxidoreductase (complex I) leads to KE887: Inhibition, NADH-ubiquinone oxidoreductase (complex I)
4. KE887: Inhibition, NADH-ubiquinone oxidoreductase (complex I) -- [Assembly of mitochondrial complex I]
5. KE887: Inhibition, NADH-ubiquinone oxidoreductase (complex I) leads to KE177: N/A, Mitochondrial dysfunction 1
6. KE177: N/A, Mitochondrial dysfunction 1 -- [Decreased mitochondrial oxidative phosphorylation]
7. KE177: N/A, Mitochondrial dysfunction 1 leads to KE889: Impaired, Proteostasis
8. KE889: Impaired, Proteostasis -- [Impaired proteostasis]
9. KE889: Impaired, Proteostasis -- [Unfolded Protein Response]
10. KE889: Impaired, Proteostasis leads to KE890: Degeneration of dopaminergic neurons of the nigrostriatal pathway
11. KE890: Degeneration of dopaminergic neurons of the nigrostriatal pathway <-> KE188: N/A, Neuroinflammation
12. KE890: Degeneration of dopaminergic neurons of the nigrostriatal pathway -- [Degeneration of DA neurons of nigrostratial pathway]
13. KE890: Degeneration of dopaminergic neurons of the nigrostriatal pathway leads to KE896: Parkinsonian motor deficits
14. KE188: N/A, Neuroinflammation -- [Neuroinflammation]
15. KE896: Parkinsonian motor deficits -- [Parkinsonian motor deficits]
16. Rotenone leads to KE888: Binding of inhibitor, NADH-ubiquinone oxidoreductase (complex I)

Linked pathways: Assembly of mitochondrial complex I; Impaired proteostasis; Unfolded Protein Response; Degeneration of DA neurons of nigrostratial pathway; Parkinsonian motor deficits; Neuroinflammation; Decreased mitochondrial oxidative phosphorylation
References:
- Terron A et al. (2018) An adverse outcome pathway for parkinsonian motor deficits associated with mitochondrial complex I inhibition. Arch Toxicol. PMID 29209747